ZBTB4 (Homo sapiens): relations recorded in PhosphoSitePlus

ZBTB4 has its phosphorylation controlled by HIPK2 [PMID 19448668, 20068231, 21712546, 22617229, 23312004, 24719451 and 1 more].